A KEGG ortholog group

## Functional classification
KEGG Orthology (KO) > Brite Hierarchies > Protein families: genetic information processing > Ubiquitin system
Ubiquitin system > Ubiquitin ligases (E3) > Multi subunit Ring-finger type E3 > SCF complex > Target recognizing subunit (F-box)

Name of this ortholog: F-box protein 42
KEGG ortholog K10317
Symbol: FBXO42

## Genes in model organisms
Homo sapiens (human): FBXO42
Mus musculus (house mouse): Fbxo42
Drosophila melanogaster (fruit fly): Fbxo42
Caenorhabditis elegans (nematode): Y50D7A.1
Rattus norvegicus (rat): Fbxo42
Danio rerio (zebrafish): fbxo42

## References
Sun L et al. JFK, a Kelch domain-containing F-box protein, links the SCF complex to p53 regulation. Proc Natl Acad Sci U S A 106:10195-200 (2009) PMID:19509332
